Reaction: Coniferaldehyde + UDPglucose <-> UDP + Coniferaldehyde-4-O-beta-D-glucopyranoside (SABIO-RK)

Arabidopsis thaliana: coniferyl-alcohol glucosyltransferase (EC 2.4.1.111).
  Coniferaldehyde + UDPglucose => Coniferaldehyde-4-O-beta-D-glucopyranoside + UDP; recombinant; pH 7, 30 °C; kcat 1.22 s^-1, kcat/Km(Coniferaldehyde) 4520 M^-1 s^-1, concentration(unknown compound) 0.001 mg/ml, concentration(Coniferaldehyde) 0 to 0.0005 M, Km(Coniferaldehyde) 0.00027 M, concentration(UDPglucose) 0.005 M
  Coniferaldehyde + UDPglucose => UDP + Coniferaldehyde-4-O-beta-D-glucopyranoside; recombinant; pH 7, 30 °C; kcat 1.37 s^-1, kcat/Km(Coniferaldehyde) 6.85e+04 M^-1 s^-1, concentration(unknown compound) 0.001 mg/ml, concentration(UDPglucose) 0.005 M, concentration(Coniferaldehyde) 0 to 0.0005 M, Km(Coniferaldehyde) 2e-05 M